Pathway figure: Proposed mechanism by which Xbp1s promotes inflammation and injury in renal tubular cells during AKI in sepsis
Paper: Renal tubular cell spliced X-box binding protein-1 (Xbp1s) has a unique role in sepsis-induced acute kidney injury and inflammation. Silvia Ferrè, et al. Kidney Int. ;96(6):1359-1373. PMC7286357, F8
Possible Homo sapiens genes, matched automatically to the figure's text: TLR4, CD14, LBP, XBP1, HNF1B, SOCS3

Caption: LPS is bound to LBP which transfers it to CD14; CD14 then brings LPS to the TLR4-MD-2 complex. The binding of the endotoxin LPS to the TLR4-MD-2 complex activates IRE1 that cleaves the mRNA encoding for Xbp1 by excision of 26 nucleotides (red) from the Xbp1 mRNA, generating the spliced Xbp1 form, Xbp1s, which is translated into a nuclear transcription factor. Xbp1s increases the transcription of its known target gene Il6. Transcriptional pathways not fully characterized lead to an increase in Ngal and a decrease in Hnf1b transcription. HNF-1β is a nuclear transcription factor that inhibits the expression of Socs-3. Altogether these transcriptional networks augment inflammation and injury, while decreasing kidney repair. Other pathways downstream the activation of TLR4, such as the NF-κB pathway, may augment the sepsis-induced AKI. Importantly, both tubular TLR4 signaling and TLR4 activation in infiltrating immune cells can possibly contribute to the increase in Xbp1s in kidney. LPS: lipopolysaccharide; LBP: LPS binding protein; CD14: cluster of differentiation 14; MD-2: myeloid differentiation factor 2; TLR4: toll-like receptor-4; Xbp1s: spliced X-box binding protein-1; ER: endoplasmic reticulum; IRE1: inositol-requiring enzyme 1; Il6: interleukin-6; Ngal: neutrophil gelatinase-associated lipocalin; Hnf1b: hepatocyte nuclear factor 1β; Socs3: suppressor of cytokine signaling 3.
